MNXR199732: reaction in the MetaNetX namespace

Reaction: CO2 + acetyl-[CurB acyl-carrier protein] = malonyl-[CurB acyl-carrier protein] + H(+)
Mass and charge balanced.
Compounds:
- CO2 (MNXM13; chebi:16526), CO2, charge 0, SMILES O=C=O
- acetyl-[CurB acyl-carrier protein] (MNXM1562677; metacycM:Acetyl-CurB), C16H27N3O9PS*2, charge -1, SMILES [*]N[C@@H](COP(=O)([O-])OCC(C)(C)[C@@H](O)C(=O)NCCC(=O)NCCSC(C)=O)C([*])=O
- malonyl-[CurB acyl-carrier protein] (MNXM1562972; metacycM:Malonyl-CurB), C17H26N3O11PS*2, charge -2, SMILES [*]N[C@@H](COP(=O)([O-])OCC(C)(C)[C@@H](O)C(=O)NCCC(=O)NCCSC(=O)CC(=O)[O-])C([*])=O
- H(+) (MNXM1; mnx:PROTON), H, charge 1, SMILES [H+]
EC numbers: 4.1.1

The same reaction in each source database:
- MetaCyc RXN-23039: malonyl-[CurB acyl-carrier protein] + H+ => acetyl-[CurB acyl-carrier protein] + CO2
